Heterotrimeric GPCR signaling pathway (through G alpha s ACs Epac BRaf and ERKcascade) ( GPCR signaling (G alpha s, Epac and ERK) )

Organism: Homo sapiens
Source: INOH (Pathway Commons 12) MI0025261; GO: adenylate cyclase-activating G protein-coupled receptor signaling pathway (GO:0007189)

PMID: 14734786

Child pathways:
- G alpha s GDP-GTP exchange signaling ( GPCR signaling (G alpha s, PKA and ERK) ) (followed by: )
- Negative regulation of heterotrimeric GPCR signaling pathway (through G alpha s) ( GPCR signaling (G alpha s, PKA and ERK) )
- ERK cascade ( GPCR signaling (G alpha s, PKA and ERK) )
- B-Raf activation signaling ( GPCR signaling (G alpha s, Epac and ERK) )
- Negative regulation of (G alpha GDP-GTP exchange signaling) ( GPCR signaling (G alpha s, PKA and ERK) )

Steps, following the curated links (steps without a link are placed after those that make their inputs):

1. Dissociation
GPCR:G proteins {form 1} [plasma membrane] -> GPCR [integral component of plasma membrane] + G alpha s_GTP [plasma membrane] + G beta:G gamma [plasma membrane]
Where:
  GPCR:G proteins {form 1} = complex of GPCR, G alpha s_GTP:(G beta:G gamma)
  GPCR: any of FZD2, DRD2, SMO, GRM8, AGTR2, ADORA1, FZD3, DRD3, FZD6, CXCR2, CXCR1, FZD7, DRD5, DRD4, GRM2, GRM6, AGTR1, GRM4, GRM3, GRM7, FZD10, FZD9, FZD1, DRD1, GRM1, FZD4, FZD8, GRM5, ADORA2B, ADORA2A, FZD5
  G alpha s_GTP:(G beta:G gamma) = complex of G alpha s_GTP, G beta:G gamma
  G alpha s_GTP = complex of GTP, G alpha s
  G alpha s: any of GNAS
  G beta:G gamma = complex of G beta, G gamma
  G beta: any of GNB5, GNB3
  G gamma: any of GNGT2
PMID: 14734786
Leads to: step 2

2. Binding
adenylate cyclase [integral component of plasma membrane] + G alpha s_GTP [plasma membrane] -> adenylate cyclase:G alpha s_GTP [plasma membrane]
Where:
  adenylate cyclase: any of ADCY5, ADCY7, ADCY1, ADCY9, ADCY6, ADCY10, ADCY8, ADCY4, ADCY2, ADCY3
  adenylate cyclase:G alpha s_GTP = complex of G alpha s_GTP, adenylate cyclase
PMID: 12834807, 14734786
Leads to: step 3

3. Hydrolysis
ATP -> cAMP
Takes place in: plasma membrane (extrinsic to internal side of plasma membrane)
Enzyme or catalyst: adenylate cyclase [integral component of plasma membrane], cAMP biosynthetic process
Where:
  cAMP = 3',5'-cyclic AMP
PMID: 7814360, 14734786, 12834807

4. Binding
GPCR ligand [extracellular] + GPCR [integral component of plasma membrane] -> GPCR ligand:GPCR [plasma membrane]
Where:
  GPCR ligand: any of IFNG, IFNB1, IFNA17, IFNA14, IFNA5, IFNA21, IFNA7, IFNA10, INHBA, IFNA1, PDGFA, FGF10, CGA, IFNA2, IL16, CCK, KNG1, VEGFD, SST, WNT1, IL10, WNT11, AGT, BMP7, BDNF, SCT, GIP, FGF5, BMP15, FGF6, IL15, TNFSF10, CD86, DLL4, TNF, LTA, FGF7, AREG, CD80, LIF, EDN3, WNT7B, EREG, WNT3A, WNT3, GAST, TRH, NRG4, MLN, IGF2, WNT8B, WNT2B, IL6, FGF1, GDF3, NRG1, IL7, FGF3, LEP, TAC1, WNT9B, WNT9A, WNT7A, WNT4, GDF6, INS, FGF23, NODAL, NPY, FGF20, WNT10B, MSTN, JAG2, FGF9, IL3, PYY, HBEGF, WNT10A, FGF21, POMC, FASLG, AVP, GAL, OXT, KITLG, IL11, IHH, THPO, EDN2, TXLNA, INHBE, NPPA, IL13, VEGFC, VEGFB, IL18, VEGFA, GDF7, GNRH1, CSF3, BMP8B, NGF, TGFB1, TGFA, EGF, FGF19, NDP, GDF10, INHBC, PDGFB, CSF2, IGF1, IFNA16, IFNA4, IFNA6, BMP3, BMP4, BMP2, PRLH, IFNW1, WNT6, FGF18, BTC, DLL1, JAG1, FGF22, WNT5B, WNT8A, DLL3, TGFB2, DBI, FGF17, WNT16, GRP, GDNF, IL17A, GDF5, FGF14, FGF11, FGF13, IFNA8, NTF4, HGF, DHH, FGF16, NRG2, EDN1, CALCB, PPY, WNT5A, GHRH, VIP, GCG, CD40LG, BMP10, GDF11, IL12B, WNT2, IL12A, CXCL8, CALCA, FGF2, INHBB, NTF3, GH1, PRL, SHH, NRG3, TAC3, LHB, FSHB, TSHB, TGFB3, IL5, IL4, INHA, FGF4, BMP6, BMP5, GDF2, IL9, GDF9, CRH, FGF8, EPO, IL1B, IL1A
  GPCR ligand:GPCR = complex of GPCR, GPCR ligand
PMID: 14734786

5. Binding
G alpha s_GDP + G beta:G gamma -> G alpha s_GDP:(G beta:G gamma)
Takes place in: plasma membrane
Where:
  G alpha s_GDP = complex of G alpha s, GDP
  G alpha s_GDP:(G beta:G gamma) = complex of G beta:G gamma, G alpha s_GDP
PMID: 14734786

Participating genes (sub-pathways included) (262): ADCY1, ADCY10, ADCY2, ADCY3, ADCY4, ADCY5, ADCY6, ADCY7, ADCY8, ADCY9, ADORA1, ADORA2A, ADORA2B, AGT, AGTR1, AGTR2, AREG, AVP, BDNF, BMP10, BMP15, BMP2, BMP3, BMP4, BMP5, BMP6, BMP7, BMP8B, BRAF, BTC, CALCA, CALCB, CCK, CD40LG, CD80, CD86, CGA, CRH, CSF2, CSF3, CXCL8, CXCR1, CXCR2, DBI, DHH, DLL1, DLL3, DLL4, DRD1, DRD2, DRD3, DRD4, DRD5, EDN1, EDN2, EDN3, EGF, EPO, EREG, FASLG, FGF1, FGF10, FGF11, FGF13, FGF14, FGF16, FGF17, FGF18, FGF19, FGF2, FGF20, FGF21, FGF22, FGF23, FGF3, FGF4, FGF5, FGF6, FGF7, FGF8, FGF9, FSHB, FZD1, FZD10, FZD2, FZD3, FZD4, FZD5, FZD6, FZD7, FZD8, FZD9, GAL, GAST, GCG, GDF10, GDF11, GDF2, GDF3, GDF5, GDF6, GDF7, GDF9, GDNF, GH1, GHRH, GIP, GNAI1, GNAI2, GNAS, GNB3, GNB5, GNGT2, GNRH1, GRM1, GRM2, GRM3, GRM4, GRM5, GRM6, GRM7, GRM8, GRP, HBEGF, HGF, IFNA1, IFNA10, IFNA14, IFNA16, IFNA17, IFNA2, IFNA21, IFNA4, IFNA5, IFNA6, IFNA7, IFNA8, IFNB1, IFNG, IFNW1, IGF1, IGF2, IHH, IL10, IL11, IL12A, IL12B, IL13, IL15, IL16, IL17A, IL18, IL1A, IL1B, IL3, IL4, IL5, IL6, IL7, IL9, INHA, INHBA, INHBB, INHBC, INHBE, INS, JAG1, JAG2, KITLG, KNG1, LEP, LHB, LIF, LTA, MAP2K1, MAP2K2, MAPK1, MAPK3, MLN, MSTN, NDP, NGF, NODAL, NPPA, NPY, NRG1, NRG2, NRG3, NRG4, NTF3, NTF4, OXT, PDGFA, PDGFB, POMC, PPY, PRL, PRLH, PYY, RAP1A, RAP1B, RAPGEF3, RAPGEF4, RGS1, RGS10, RGS11, RGS12, RGS13, RGS14, RGS16, RGS17, RGS18, RGS19, RGS2, RGS20, RGS3, RGS4, RGS5, RGS6, RGS7, RGS8, RGS9, SCT, SHH, SMO, SST, TAC1, TAC3, TGFA, TGFB1, TGFB2, TGFB3, THPO, TNF, TNFSF10, TRH, TSHB, TXLNA, VEGFA, VEGFB, VEGFC, VEGFD, VIP, WNT1, WNT10A, WNT10B, WNT11, WNT16, WNT2, WNT2B, WNT3, WNT3A, WNT4, WNT5A, WNT5B, WNT6, WNT7A, WNT7B, WNT8A, WNT8B, WNT9A, WNT9B
Caenorhabditis elegans genes: mek-2, mpk-1
Drosophila melanogaster genes: Dsor1, rl